Aldh5a1 (MGI:MGI:2441982)
Organism: Mus musculus
Type: Gene Ontology causal activity model

Annotated activities:
- Aldh5a1 acts causally upstream of or within GABA shunt (occurs in brain) [mutant phenotype: PMID 16504488]
- Aldh5a1 acts causally upstream of or within glutamate metabolic process (occurs in neuron) [mutant phenotype: PMID 17854388]
- Aldh5a1 acts causally upstream of or within succinate metabolic process [mutant phenotype: PMID 12065715]
- Aldh5a1 acts causally upstream of or within GABA shunt [mutant phenotype: PMID 11544478, PMID 12067239, PMID 15262267, PMID 16647690]
- Aldh5a1 acts causally upstream of or within glutamate metabolic process (occurs in glial cell) [mutant phenotype: PMID 17854388]
- Aldh5a1 acts causally upstream of or within post-embryonic development [mutant phenotype: PMID 12065715]
Other statements:
- Aldh5a1 (located in mitochondrion (part of brain)) [high throughput direct assay: PMID 14651853]
- Aldh5a1 (located in mitochondrion (part of heart)) [high throughput direct assay: PMID 14651853]
- Aldh5a1 (located in mitochondrion (part of liver)) [high throughput direct assay: PMID 14651853]
- Aldh5a1 (located in mitochondrion (part of metanephros)) [high throughput direct assay: PMID 14651853]
- Aldh5a1 (located in mitochondrion) [high throughput direct assay: PMID 18614015]